# S15 regulon

Organism: Corynebacterium kroppenstedtii DSM 44385
Source: RegPrecise 3
Regulator type: RNA regulatory element
Size: 1 genes in 1 operons
Method: comparative genomics reconstruction; positions are relative to the first gene's start codon

Regulated operons:
Operon rpsO
  Element: TTGTGAAAGCTGTGC... at -74 (score 34.2)
  rpsO (ckrop_1135): 30S ribosomal protein S15

Biological process: Ribosome biogenesis
Regulator family: RF00114
Regulog: S15 - Corynebacteriaceae
